Hypothesized GABAergic molecular pathway of acquisition/consolidation, reconsolidation and extinction consolidation
Behavioral and Neural Analysis of GABA in the Acquisition, Consolidation, Reconsolidation, and Extinction of Fear Memory. Steve R Makkar, et al. Neuropsychopharmacology. 2010 Jul;35(8):1625-1652. PMC3055480, F5

Hypothesized GABAergic molecular pathway of acquisition/consolidation, reconsolidation and extinction consolidation. After each critical procedural event (conditioning, reactivation, and extinction training, respectively; see ), there is a downregulation of GABAergic molecules within synapses, possibly in different areas of the amygdala, hippocampus and PFC, depending on the phenomenon. This leads to disinhibition of noradrenergic neurons, leading to elevated release of norepinephrine (NE). NE then binds to and activates β-adrenergic receptors. This triggers the intracellular activation of the enzyme adenylyl cyclase (by G-proteins), which initiates the formation of cyclic AMP (cAMP). cAMP then triggers upregulation of Protein Kinase A (PKA). PKA enhances cell excitability by the phosphorylating of receptors and ion channels (such as K+ channels), causing them to close. PKA also facilitates AMPA receptor trafficking. In addition, PKA together with MAPK stimulates the phosphorylation of various transcription factors such as CREB, which are involved in gene transcription and the activation of immediate early genes (IEGs). The products of gene transcription are used for protein synthesis. The proteins are then used for the synaptic modifications necessary for stabilization of the new memory, reactivated memory or the extinction trace. Abbreviations: AMPA=α-amino-3-hydroxyl-5-methyl-4-isoxazole-propionate; ATP=adenosine triphosphate; cAMP=cyclic AMP; CREB=cAMP response element-binding protein; CS=conditioned stimulus; GABA=γ-amino butyric acid; MAPK=mitogen-activated protein kinase; PKA=Protein kinase A; US=unconditioned stimulus.
